Organism: Homo sapiens
Source: UniProt family, subfamily

Members (3):
- C1GALT1, C1GALT1C1, C1GALT1C1L

Category: Beta3-Gal-T